gamma-glutamylcysteine
Mus musculus, Comparative Toxicogenomics Database, MeSH C017341

Interactions in context:
- gamma-glutamylcysteine inhibits the reaction [amyloid beta-protein (1-42) results in increased expression of AIF1 protein] (PMID 35714925)
- gamma-glutamylcysteine inhibits the reaction [amyloid beta-protein (1-42) results in increased phosphorylation of CHUK protein] (PMID 35714925)
- gamma-glutamylcysteine inhibits the reaction [amyloid beta-protein (1-42) results in increased secretion of IL1B protein] (PMID 35714925)
- NR4A2 protein affects the reaction [gamma-glutamylcysteine inhibits the reaction [amyloid beta-protein (1-42) results in increased secretion of IL1B protein]] (PMID 35714925)
- gamma-glutamylcysteine inhibits the reaction [amyloid beta-protein (1-42) results in increased phosphorylation of and results in increased degradation of NFKBIA protein] (PMID 35714925)
- gamma-glutamylcysteine inhibits the reaction [amyloid beta-protein (1-42) promotes the reaction [RELA protein binds to NOS2 promoter]] (PMID 35714925)
- gamma-glutamylcysteine inhibits the reaction [amyloid beta-protein (1-42) results in increased expression of NOS2 protein] (PMID 35714925)
- NR4A2 protein affects the reaction [gamma-glutamylcysteine inhibits the reaction [amyloid beta-protein (1-42) promotes the reaction [RELA protein binds to NOS2 promoter]]] (PMID 35714925)
- NR4A2 protein affects the reaction [gamma-glutamylcysteine inhibits the reaction [amyloid beta-protein (1-42) results in increased expression of NOS2 protein]] (PMID 35714925)
- gamma-glutamylcysteine promotes the reaction [amyloid beta-protein (1-42) results in increased expression of NR4A2 mRNA] (PMID 35714925)
- gamma-glutamylcysteine promotes the reaction [amyloid beta-protein (1-42) results in increased expression of NR4A2 protein] (PMID 35714925)
- NR4A2 protein affects the reaction [gamma-glutamylcysteine inhibits the reaction [amyloid beta-protein (1-42) results in increased expression of PTGS2 protein]] (PMID 35714925)
- NR4A2 protein affects the reaction [gamma-glutamylcysteine inhibits the reaction [amyloid beta-protein (1-42) results in increased secretion of TNF protein]] (PMID 35714925)
- gamma-glutamylcysteine inhibits the reaction [amyloid beta-protein (1-42) results in increased expression of PTGS2 protein] (PMID 35714925)
- gamma-glutamylcysteine inhibits the reaction [amyloid beta-protein (1-42) results in increased secretion of TNF protein] (PMID 35714925)

Effects on cell and tissue processes:
- gamma-glutamylcysteine inhibits the reaction [[amyloid beta-protein (1-42) affects detection of oxidative stress] which results in increased abundance of Malondialdehyde], in Microglia, Cell Line (PMID 35714925)
- gamma-glutamylcysteine inhibits the reaction [[amyloid beta-protein (1-42) affects detection of oxidative stress] which results in increased abundance of Reactive Oxygen Species], in Microglia, Cell Line (PMID 35714925)
- gamma-glutamylcysteine inhibits the reaction [[amyloid beta-protein (1-42) affects detection of oxidative stress] which results in increased abundance of Reactive Oxygen Species], in Microglia, Cells, Cultured (PMID 35714925)
- gamma-glutamylcysteine inhibits the reaction [[amyloid beta-protein (1-42) affects glutathione metabolic process] which results in decreased abundance of Glutathione], in Microglia, Cell Line (PMID 35714925)
- gamma-glutamylcysteine inhibits the reaction [[amyloid beta-protein (1-42) affects glutathione metabolic process] which results in decreased abundance of Glutathione], in Microglia, Cells, Cultured (PMID 35714925)
- gamma-glutamylcysteine inhibits the reaction [[amyloid beta-protein (1-42) results in increased expression of AIF1 protein] which results in increased microglial cell activation], in Hippocampus (PMID 35714925)
- gamma-glutamylcysteine inhibits the reaction [[amyloid beta-protein (1-42) affects nitric oxide metabolic process] which results in increased abundance of Nitric Oxide], in Microglia, Cells, Cultured (PMID 35714925)
- gamma-glutamylcysteine inhibits the reaction [[amyloid beta-protein (1-42) affects nitric oxide metabolic process] which results in increased secretion of Nitric Oxide], in Microglia, Cell Line (PMID 35714925)
- gamma-glutamylcysteine inhibits the reaction [amyloid beta-protein (1-42) results in decreased superoxide dismutase activity], in Microglia, Cell Line (PMID 35714925)
